glycine biosynthesis II

Organism: Homo sapiens
Source: HumanCyc (gene list; steps from MetaCyc)

Reaction steps:
1. a [glycine-cleavage complex H protein] N6-dihydrolipoyl-L-lysine + a 5,10-methylenetetrahydrofolate + ammonium <=> a [glycine-cleavage complex H protein] N6-aminomethyldihydrolipoyl-L-lysine + a tetrahydrofolate (EC 2.1.2.10; GCVT-RXN)
   enzyme: aminomethyltransferase, encoded by AMT; located in cytoplasm, mitochondrion
2. a [glycine-cleavage complex H protein] N6-aminomethyldihydrolipoyl-L-lysine + CO2 <=> glycine + a [glycine-cleavage complex H protein] N6-[(R)-lipoyl]-L-lysine + H+ (EC 1.4.4.2; GCVP-RXN)
   enzyme: glycine dehydrogenase, encoded by GLDC; located in cytoplasm, mitochondrion
3. a [glycine-cleavage complex H protein] N6-[(R)-lipoyl]-L-lysine + NADH + H+ <=> a [glycine-cleavage complex H protein] N6-dihydrolipoyl-L-lysine + NAD+ (EC 1.8.1.4; RXN-8629)
   enzyme: dihydrolipoyl dehydrogenase, encoded by DLD; located in mitochondrial lumen

Genes (4): AMT, GLDC, DLD, GCSH

Identifier: GLYCINE-SYN2-PWY
Pathway class: Glycine Biosynthesis
Sub-pathways: glycine cleavage
Linked pathways: glycine -> tetrahydrofolate + L-serine <=> glycine + H2O + 5,10-methylenetetrahydrofolate -> tetrapyrrole biosynthesis II (from glycine)
Expected taxonomic range: Opisthokonta
References: PMID 4648867, 11298766, 4460882, 1390656, 12350229, 12899834

Summary (from the reference record of this pathway):
In eukaryotes glycine can be biosynthesized by the reverse reactions of the mitochondrial glycine cleavage complex (for glycine cleavage pathway detail see MetaCyc pathway glycine cleavage). Glycine biosynthesis by reversal of the glycine cleavage complex reactions has been demonstrated in vivo in the yeast Saccharomyces cerevisiae [PMID 11298766, 1390656] and in vitro in Gallus gallus (chicken) [PMID 4648867] and Rattus norvegicus (rat) [PMID 4460882]. In Saccharomyces cerevisiae, there is evidence for the reversibility of the glycine cleavage complex reactions in both aerobic and anaerobic central metabolism [PMID 11298766].

As shown in the reaction link to EC 2.1.2.1, the glycine produced can be used in serine biosynthesis via glycine hydroxymethyltransferase. Glycine can also be biosynthesized from serine by the reverse of the glycine hydroxymethyltransferase reaction, as shown in MetaCyc pathway glycine biosynthesis I [PMID 12350229].

In addition to its use in protein biosynthesis, glycine is used in the biosynthesis of other compounds such as tetrapyrroles and purines, as shown in MetaCyc pathways superpathway of purine nucleotides de novo biosynthesis II and superpathway of purine nucleotides de novo biosynthesis I). Along with serine, glycine is an important donor of one-carbon units via the tetrahydrofolate pathways, as shown in MetaCyc pathways folate polyglutamylation, folate transformations I, N10-formyl-tetrahydrofolate biosynthesis and folate transformations II.

Glycine can also be produced by glyoxylate aminotransferase acting on glyoxylate and alanine (see MetaCyc reaction glyoxylate + L-alanine ↔ glycine + pyruvate) [PMID 12899834], glyoxylate and glutamate (see MetaCyc pathway photorespiration), or glyoxylate and serine (see MetaCyc pathway formaldehyde assimilation I (serine pathway)).

In bacteria and fungi, glycine can be biosynthesized from threonine by threonine aldolase (see MetaCyc pathway threonine degradation IV).
